N-acetylneuraminate degradation in Yersinia pseudotuberculosis serotype I (strain IP32953)

Class: Amino-sugar metabolism

Sub-pathway: D-fructose 6-phosphate from N-acetylneuraminate
Step 2 of 5: N-acetylmannosamine kinase, gene nanK (YPTB2739), UniProt Q668J9, EC 2.7.1.60
  an N-acyl-D-mannosamine + ATP = an N-acyl-D-mannosamine 6-phosphate + ADP + H(+) [RHEA:23832]
  Evidence for the pathway: by sequence model
Step 3 of 5: N-acetylmannosamine-6-phosphate 2-epimerase, gene nanE (YPTB2741), UniProt Q668J7, EC 5.1.3.9
  an N-acyl-D-mannosamine 6-phosphate => an N-acyl-D-glucosamine 6-phosphate [RHEA:23932]
  aldehydo-N-acetyl-D-mannosamine 6-phosphate => N-acetyl-D-glucosamine 6-phosphate [RHEA:25257]
  Function: Epimerase involved in the degradation of sialic acid. Converts N-acetylmannosamine-6-phosphate (ManNAc-6-P) to N-acetylglucosamine-6-phosphate (GlcNAc-6-P).
  Evidence for the pathway: by sequence model
Step 5 of 5: Glucosamine-6-phosphate deaminase, gene nagB (YPTB1119), UniProt Q66DC7, EC 3.5.99.6
  alpha-D-glucosamine 6-phosphate + H2O = beta-D-fructose 6-phosphate + NH4(+) [RHEA:12172]
  Regulation: Allosterically activated by N-acetylglucosamine 6-phosphate (GlcNAc6P).
  Function: Catalyzes the reversible isomerization-deamination of glucosamine 6-phosphate (GlcN6P) to form fructose 6-phosphate (Fru6P) and ammonium ion.
  Evidence for the pathway: by sequence model
